Global gene profiling of aging lungs in Atp8b1 mutant mice
Global gene profiling of aging lungs in Atp8b1 mutant mice. Ramani Soundararajan, et al. Aging (Albany NY). 2016 Sep;8(9):2232-2250. PMC5076460, Figure 4

The transcripts encoding NQO1, CREBBP, p300 were decreased in aged Atp8b1 mutant mice. Members in PI3K complex (PIK3D), PKC α,β (PRKCB, PKc(s) and DNAJC3 were increased in aged Atp8b1 mutant lung.

Candidate Homo sapiens genes, from OCR of the figure and alias matching: PIK3CD, AN, CREBBP, MB, RB1, F3, DNAJC3
